Regulatory module: Module M25.15: pyrimidine nucleotide biosynthetic process
Species: Bacillus subtilis subsp. subtilis str. 168
Database: Abasy Atlas
Enriched processes: pyrimidine nucleotide biosynthetic process (GO:0006221, q = 3.5e-04); arginine biosynthetic process (GO:0006526, q = 1.7e-19); protein oligomerization (GO:0051259, q = 4.6e-02); carbamoyl phosphate biosynthetic process (GO:0070409, q = 4.6e-02)
Method: natural decomposition of the regulatory network into locally independent modules

Genes:
- argB: acetylglutamate kinase
- argC: N-acetyl-gamma-glutamyl-phosphate reductase
- argD: acetylornithine aminotransferase
- argF: ornithine carbamoyltransferase
- argG: argininosuccinate synthase
- argH: argininosuccinate lyase
- argJ: arginine biosynthesis bifunctional protein ArgJ
- argR
- carA: carbamoyl-phosphate synthase arginine-specific small chain
- carB: carbamoyl-phosphate synthase arginine-specific large chain
